# (GlcNAc)3 (Man)3
KEGG glycan G06401

Properties
- Mass: 1114
- Composition: (GlcNAc)3 (Man)3

Cross-references
- CCSD
- GlyTouCan: G87308QC
- JCGGDB: JCGG-STR012438
